Todralazine (BAN)
KEGG drug D08613

[Properties]
Formula: C11H12N4O2
Exact mass: 232.0960
Mol weight: 232.24

[Efficacy]
Antihypertensive, Vasodilator (peripheric)

[Class]
Cardiovascular agent
DG02046  Hydrazinophthalazine derivative

[Classification]
Drug groups > Cardiovascular agent > DG02046  Hydrazinophthalazine derivative > DG01944  Todralazine

[Comment]
Chemical structure group: DG01944

[Cross-references]
CAS: 14679-73-3
PubChem: 96025297
LigandBox: D08613
NIKKAJI: J9.606G
